Organism: Danio rerio
EC: 1.4.3.13
Specific function: Mediates the post-translational oxidative deamination of lysine residues on target proteins leading to the formation of deaminated lysine (allysine) (By similarity). Acts as a transcription corepressor and specifically mediates deamination of trimethylated 'Lys-4' of histone H3 (H3K4me3), a specific tag for epigenetic transcriptional activation (By similarity). Shows no activity against histone H3 when it is trimethylated on 'Lys-9' (H3K9me3) or 'Lys-27' (H3K27me3) or when 'Lys-4' is monomethylated (H3K4me1) or dimethylated (H3K4me2) (By similarity). Also mediates deamination of methylated TAF10, a member of the transcription factor IID (TFIID) complex, which induces release of TAF10 from promoters, leading to inhibition of TFIID-dependent transcription (By similarity). LOXL2-mediated deamination of TAF10 results in transcriptional repression of genes required for embryonic stem cell pluripotency (By similarity). Involved in epithelial to mesenchymal transition (EMT) and participates in repression of E-cadherin, probably by mediating deamination of histone H3 (By similarity). When secreted into the extracellular matrix, promotes cross-linking of extracellular matrix proteins by mediating oxidative deamination of peptidyl lysine residues in precursors to fibrous collagen and elastin (By similarity). Acts as a regulator of sprouting angiogenesis, probably via collagen IV scaffolding (PubMed:21835952). Acts as a regulator of chondrocyte differentiation, probably by regulating expression of factors that control chondrocyte differentiation (By similarity). Required with loxl2a for correct expression of Sox2 and for neural differentiation (PubMed:25959397).
Domains: Lysyl_oxidase (PF01186), SRCR; (PF00530)

## Associated metabolites
Elastin

## Gene Ontology
Biological process: endothelial cell proliferation; negative regulation of stem cell population maintenance; heterochromatin organization; endothelial cell migration; collagen fibril organization; epithelial to mesenchymal transition; positive regulation of chondrocyte differentiation; sprouting angiogenesis; negative regulation of transcription from RNA polymerase II promoter; positive regulation of epithelial to mesenchymal transition; peptidyl-lysine oxidation; response to hypoxia; negative regulation of transcription, DNA-dependent
Cellular component: basement membrane; membrane; endoplasmic reticulum; nucleus; extracellular space; chromatin
Molecular function: scavenger receptor activity; copper ion binding; calcium ion binding; protein-lysine 6-oxidase activity

## References
PMID 23594743, PMID 17543297, PMID 21835952, PMID 25959397

Protein: Lysyl oxidase homolog 2B (gene LOXL2B, UniProt A1L1V4, HMDBP13401); also called Lysyl oxidase-like protein 2B